Pyridoxal 5'-phosphate biosynthesis in Bacillus licheniformis (strain ATCC 14580 / DSM 13 / JCM 2505 / CCUG 7422 / NBRC 12200 / NCIMB 9375 / NCTC 10341 / NRRL NRS-1264 / Gibson 46)

Class: Cofactor biosynthesis

Member: Pyridoxal 5'-phosphate synthase subunit PdxS, gene pdxS (BLi00016), UniProt Q65PL2, EC 4.3.3.6
  aldehydo-D-ribose 5-phosphate + D-glyceraldehyde 3-phosphate + L-glutamine = pyridoxal 5'-phosphate + L-glutamate + phosphate + 3 H2O + H(+) [RHEA:31507]
  Function: Catalyzes the formation of pyridoxal 5'-phosphate from ribose 5-phosphate (RBP), glyceraldehyde 3-phosphate (G3P) and ammonia. The ammonia is provided by the PdxT subunit. Can also use ribulose 5-phosphate and dihydroxyacetone phosphate as substrates, resulting from enzyme-catalyzed isomerization of RBP and G3P, respectively.
  Evidence for the pathway: by sequence model
Member: Pyridoxal 5'-phosphate synthase subunit PdxT, gene pdxT (BLi00017), UniProt Q65PL1, EC 4.3.3.6, 3.5.1.2
  aldehydo-D-ribose 5-phosphate + D-glyceraldehyde 3-phosphate + L-glutamine = pyridoxal 5'-phosphate + L-glutamate + phosphate + 3 H2O + H(+) [RHEA:31507]
  L-glutamine + H2O = L-glutamate + NH4(+) [RHEA:15889]
  Function: Catalyzes the hydrolysis of glutamine to glutamate and ammonia as part of the biosynthesis of pyridoxal 5'-phosphate. The resulting ammonia molecule is channeled to the active site of PdxS.
  Evidence for the pathway: by sequence model
